Organism: Schizosaccharomyces pombe 972h-
Assembly: Heterodimer

Components:
GTP(4-) (CHEBI:37565), 1 copy
sup35 (Eukaryotic peptide chain release factor GTP-binding subunit, UniProt O74718), 1 copy
sup45 (Eukaryotic peptide chain release factor subunit 1, UniProt P79063), 1 copy

EC: 3.6.5
Rhea reactions: RHEA:19669
Evidence: physical interaction evidence used in manual assertion (ECO:0000353); wwpdb:3E20
References: PMID 19417105

Complex: ERF1-ERF3 translation termination complex
Complex Portal accession: CPX-2722

Required for the termination of protein synthesis which occurs when one of three stop codons (UAA, UAG or UGA) enters the ribosomal A site. sup45 stimulates GTP binding to sup35, inducing the GTPase activity of sup35 that couples codon recognition and peptidyl-tRNA hydrolysis mediated by sup45 to ensure rapid and efficient peptide release on the ribosome.

Properties: sup45 interacts with sup35 exclusively via their C-terminal domains. The interaction of the middle domain (M) of sup45 with the GTP-binding domain of sup35 stabilizes the switch regions of sup35, which are disordered in free sup35 therefore enabling them to bind gamma-phosphate and Mg2+.

Gene Ontology: translation release factor complex (GO:0018444); translational termination (GO:0006415); cytoplasm (GO:0005737); GTPase activity (GO:0003924); translation release factor activity (GO:0003747)